Pathway figure: Function and Mechanism of Jasmonic Acid in Plant Responses to Abiotic and Biotic Stresses
Paper: Function and Mechanism of Jasmonic Acid in Plant Responses to Abiotic and Biotic Stresses. Yun Wang, et al. Int J Mol Sci. 2021 Aug;22(16):8568. PMC8395333, F1

Caption: Input signals and output responses of the core jasmonoyl-L-isoleucine (JA-Ile) signaling pathway. Associations of the modular design of JA-Ile signaling with a variety of inductive cues (top) and physiological output responses (bottom) are shown as a schematic diagram. Inductive signals include biotic stresses (microbe and herbivore) and damage related to molecular patterns (MAMPs, microbe-associated; HAMPs, herbivore-associated; and DAMPs, damage-associated) arising from damaged plant cells, attacking organisms, and abiotic stresses. Pattern recognition receptors on the cell surface recognize the signals and resynthesize JA-Ile from plastid lipids. The degradation of multiple JAZ proteins (exemplified by JAZx-z) is promoted by the activation of the E3 ubiquitin ligase SCFCOI1 and the 26S proteasome. Subsequently, JAZ-interacting transcription factors (exemplified by TFa–c), which govern diverse physiological output responses involved in growth, development, and tolerance to biotic and abiotic stresses, are upregulated due to the degradation of JAZ. The conserved core pathway may be repurposed to connect other input signals and transcription factors. Abbreviations: JA-Ile, jasmonoyl-L-isoleucine; MAMPs, microbe-associated molecular patterns; HAMPs, herbivore-associated molecular patterns; DAMPs, damage-associated molecular patterns; JAZ, jasmonate ZIM domain; SCF, [kinetochore protein 1 (SKP1)-CULLIN1 (CUL1)-F-box]; COI1, coronatine insensitive1; TF, transcription factor. Modified from [].
